Prickle1 mouse PMID:26883626
Organism: Mus musculus
Type: Gene Ontology causal activity model

Activities:
1. activity of Prickle1 [mutant phenotype: PMID 26883626]
   part of: cell migration [PMID 26883626]

2. activity of Prickle1 [mutant phenotype: PMID 26883626]
   part of: establishment of cell polarity [PMID 26883626]

3. activity of Prickle1 [mutant phenotype: PMID 26883626]
   part of: outflow tract morphogenesis [PMID 26883626]

4. activity of Prickle1 [mutant phenotype: PMID 26883626]
   part of: heart development [PMID 26883626]

5. activity of Prickle1 [mutant phenotype: PMID 26883626]
   part of: cardiac muscle cell development [PMID 26883626]

6. activity of Prickle1 [mutant phenotype: PMID 26883626]
   part of: gene expression [PMID 26883626]

7. activity of Prickle1 [mutant phenotype: PMID 26883626]
   part of: Wnt signaling pathway [PMID 26883626]

8. activity of Prickle1 [mutant phenotype: PMID 26883626]
   part of: cytoskeleton organization [PMID 26883626]

9. activity of Prickle1 [mutant phenotype: PMID 26883626]
   part of: cilium organization [PMID 26883626]

10. activity of Prickle1 [mutant phenotype: PMID 26883626]
   part of: cilium assembly [PMID 26883626]

Gene products: Prickle1